MNXR158748: Acyl Coenzyme A:Cholesterol O-Acyltransferase

Reaction: Cholesterol-Ester-Hexacosa (MNXM1092262) + CoA (MNXM727276) = hexacosanoyl-CoA (MNXM1103880) + cholesterol (MNXM726122)
Not balanced or not checked.
Compounds:
- Cholesterol-Ester-Hexacosa (MNXM1092262; biggM:M01496)
- CoA (MNXM727276; chebi:57287), C21H32N7O16P3S, charge -4, SMILES CC(C)(COP(=O)([O-])OP(=O)([O-])OC[C@H]1O[C@@H](N2C=NC3=C2N=CN=C3N)[C@H](O)[C@@H]1OP(=O)([O-])[O-])[C@@H](O)C(=O)NCCC(=O)NCCS
- hexacosanoyl-CoA (MNXM1103880; chebi:64868), C47H82N7O17P3S, charge -4, SMILES CCCCCCCCCCCCCCCCCCCCCCCCCC(=O)SCCNC(=O)CCNC(=O)[C@H](O)C(C)(C)COP(=O)([O-])OP(=O)([O-])OC[C@H]1O[C@@H](N2C=NC3=C2N=CN=C3N)[C@H](O)[C@@H]1OP(=O)([O-])[O-]
- cholesterol (MNXM726122; chebi:16113), C27H46O, charge 0, SMILES CC(C)CCC[C@@H](C)[C@H]1CC[C@H]2[C@@H]3CC=C4C[C@@H](O)CC[C@]4(C)[C@H]3CC[C@]12C

The same reaction in each source database:
- BiGG HMR_3659 (Acyl Coenzyme A:Cholesterol O-Acyltransferase): Coenzyme A + Cholesterol-Ester-Hexacosa = Hexacosanoyl CoA  n C260CoA  C47H82N7O17P3S + Chsterol c
